GPR18
Organism: Homo sapiens
Identifier: Q14330
Protein name: N-arachidonyl glycine receptor

Regulation collected from pathway and interaction resources:
1. E2F4 (Transcription factor E2F4) regulates transcription of GPR18 [HTRIdb; PMID 17531812]
2. FOXP3 (Forkhead box protein P3) regulates transcription of GPR18 [HTRIdb; PMID 20554955]
3. 5283389 acts on GPR18 [Guide2Pharma; PMID 16844083]

Intercellular roles and location: cell surface, extracellular, intracellular, plasma membrane, plasma membrane transmembrane, receptor, transmembrane